Production, Mechanisms, and Therapeutic Strategies of Tryptophan Metabolites in CNS Diseases
Production, Mechanisms, and Therapeutic Strategies of Tryptophan Metabolites in CNS Diseases. Cunhu Shi, et al. Mol Neurobiol. 2025 Dec 1;63(1). PMC12669377, F1

The three major metabolic pathways of tryptophan
